The Folate-Biopterin Transporter (FBT) Family (TC 2.A.71)

Transporter Classification Database family. Class 2: Electrochemical Potential-driven Transporters; subclass 2.A: Porters (uniporters, symporters, antiporters). Superfamily: Major Facilitator (MFS) Superfamily. 13 transport systems.

2.A.71.1.1  BT1 biopterin/folate (not methotrexate) transporterProtozoa BT1 (OrfG) of Leishmania donovani
  Substrates: folic acid, biopterin
  Protein: Q25272 - BT1 aka OrfG - Leishmania donovani - 14 TMS - Cell membrane / Multi-pass membrane protein
  PMIDs: 8524251
  Pfam: PF03092

2.A.71.1.2  Biopterin transporter Protozoa BT1 of Leishmania mexicana
  Substrates: biopterin
  Protein: O76729 - BT1 - Leishmania mexicana - 14 TMS - Cell membrane / Multi-pass membrane protein
  PMIDs: 10228149
  Pfam: PF03092

2.A.71.1.3  FT1 folate/biopterin transporter. This protein is nearly identical to the functionally characterized protein from L. infantum (2.A.71.1.5) which is a high affinity S-adenosyl methione uptake porter. Therefore the annotation shown above may be incorrect and this protein may also be an S-adenosyl methionine uptake porter (Dridi et al. 2010).
  Example: FT1 of Leishmania donovani [Protozoa]
  Substrates: folic acid, biopterin, S-adenosyl-L-methionine
  Protein: Q9UAC2 - FT1 - Leishmania donovani - 14 TMS - Cytoplasm / Peripheral membrane protein
  Pfam: PF03092

2.A.71.1.4  FT1 (ESAG10) folate/biopterin transporter Protozoa ESAG10 of Trypanosoma brucei
  Substrates: folic acid, biopterin
  Protein: Q07492 - ESAG10 - Trypanosoma brucei brucei - 13 TMS - Cell membrane / Multi-pass membrane protein
  PMIDs: 8183314
  Pfam: PF03092

2.A.71.1.5  High affinity plasma membrane constitutively synthesized S-Adenosylmethionine (AdoMet) uptake transporter, AdoMetT1 of 706 aas. It also takes up the AdoMet analogue, Sinefungin (Dridi et al. 2010). This protein is nearly identical to 2.A.71.1.3 which may also be an AdoMet uptake transporter (by sequence similarity).
  Example: AdoMetT1 of Leishmania infantum
  Substrates: sinefungin, S-adenosyl-L-methionine
  Protein: A8WCI8 - LinJ10_V3.0380/LinJ10_V3.0400 chimeric folate transporter - Leishmania infantum - 13 TMS

2.A.71.1.6  Folate/biopterin/methotrexate transporter, BT1, of 1057 aas and 14 TMSs in the N-terminal half of the protein (residues 1 - 500) with an equally long C-terminal hydrophilic domain. Uptake of folate across the parasite plasma membrane is rapid, biphasic, temperature dependent, bi-directional, concentration dependent and specific (Massimine et al. 2005).
  Example: BT1 of Toxoplasma gondii
  Substrates: folic acid, methotrexate, biopterin
  Protein: V5B8W0 - Folate/biopterin transporter subfamily protein - Toxoplasma gondii (strain ATCC 50861 / VEG) - 14 TMS

2.A.71.2.1  Functionally uncharacterized Orf Cyanobacteria Orf of Synechococcus (PCC7942)
  Protein: O68867 - aka Hypothetical 49.2 kDa protein - Synechococcus sp. (strain PCC 7942) - 12 TMS - Cytoplasm / Peripheral membrane protein
  Pfam: PF03092

2.A.71.2.2  Folate/biopterin uptake carrier, Fbp. Transports 5-formyl tetrahydrofolate monoglutamate but not 5-formyltetrahydrofolate triglutamate. (Also transports methotrexate and aminopterin) (Klaus et al., 2005) (Nine homologues are present in Arabidopsis thaliana.) (Klaus et al., 2005). Mutational analyses suggest that the folate binding site involves the core helices 1, 4, 7 and 10 and is in the center of the membrane (Eudes et al., 2010).
  Example: Fbp of Arabidopsis thaliana (Q9SKZ5) [Plants]
  Substrates: folic acid, 4-aminofolic acid, methotrexate, biopterin
  Protein: At2g32040 (Q9SKZ5) - Folate-biopterin transporter 1, chloroplastic - Arabidopsis thaliana (Mouse-ear cress) - 12 TMS - Membrane / Multi-pass membrane protein
  PMIDs: 10617197, 19376835, 12093376
  Pfam: PF03092

2.A.71.2.3  Folate/biopterin uptake carrier of 494 aas, Fbp (also transports methotrexate and aminopterin) (Klaus et al., 2005). Essential residues line the central cavity (based on the LacY structure) in TMSs 1, 4, 7 and 10 (Eudes et al. 2010).
  Example: Fbp (Srl0642) of Synechocystic sp. PCC6803 (BAA10362) [Cyanobacteria]
  Substrates: folic acid, 4-aminofolic acid, methotrexate, biopterin
  Protein: slr0642 (Q55721) - Folate-biopterin transporter - Synechocystis sp. (strain ATCC 27184 / PCC 6803 / Kazusa) - 12 TMS - Cell membrane / Multi-pass membrane protein
  PMIDs: 8905231
  Pfam: PF03092

2.A.71.2.4  Folate transporter 3, FT3 of 537 aas and 14 putative TMSs.
  Example: FT3 of Nitrosospira lacus
  Substrates: folic acid
  Protein: M5DKB8 - Folate transporter 3 - Nitrosospira lacus - 14 TMS

2.A.71.2.5  Uncharacterized protein of 551 aas and 13 - 14 TMSs.
  Example: UP of Phytophthora parasitica
  Protein: W2qlk8 - Phytophthora nicotianae

2.A.71.2.6  Folate transporter, BP1, of 442 aas and 12 TMSs.
  Example: BP1 of Arabidopsis thaliana [Plants]
  Protein: At1g64890 (Q9XIQ7) - Probable folate-biopterin transporter 7 - Arabidopsis thaliana (Mouse-ear cress) - 12 TMS - Cytoplasm / Peripheral membrane protein
  PMIDs: 11130712
  Pfam: PF03092

2.A.71.2.7  Folate/pABA/5-methyltetrahydrofolate transporter, putative, of 505 aas with 12 TMSs in a 6 + 6 TMS arrangement.
  Example: Folate transporter of Plasmodium falciparum
  Substrates: folic acid, 5-methyltetrahydrofolic acid, 4-aminobenzoic acid
  Protein: PF3D7_0828600 (Q8IBB7) - Folate transporter 1 - Plasmodium falciparum (isolate 3D7) - 11 TMS - Membrane / Multi-pass membrane protein